Pathway: malonyl-CoA biosynthesis
Organism: Xanthomonas campestris pv. campestris (strain 8004)

Class: Lipid metabolism

Sub-pathway: malonyl-CoA from acetyl-CoA
Step 1 of 1: Acetyl-coenzyme A carboxylase carboxyl transferase subunit alpha, gene accA (XC_2881), UniProt Q4USP4, EC 2.1.3.15
  N(6)-carboxybiotinyl-L-lysyl-[protein] + acetyl-CoA = N(6)-biotinyl-L-lysyl-[protein] + malonyl-CoA [RHEA:54728]
  Location: Cytoplasm
  Evidence for the pathway: by sequence model
Step 1 of 1: Acetyl-coenzyme A carboxylase carboxyl transferase subunit beta, gene accD (XC_1578), UniProt Q4UWC9, EC 2.1.3.15
  N(6)-carboxybiotinyl-L-lysyl-[protein] + acetyl-CoA = N(6)-biotinyl-L-lysyl-[protein] + malonyl-CoA [RHEA:54728]
  Cofactors: Zn(2+)
  Location: Cytoplasm
  Function: Component of the acetyl coenzyme A carboxylase (ACC) complex. Biotin carboxylase (BC) catalyzes the carboxylation of biotin on its carrier protein (BCCP) and then the CO(2) group is transferred by the transcarboxylase to acetyl-CoA to form malonyl-CoA.
  Evidence for the pathway: by sequence model
